Candidate Homo sapiens genes, from OCR of the figure and alias matching: HMGCR, LPA, ACAT2

Caption: Proposed mechanisms for protective effects of MWF on chronic alcohol-induced liver injury. MWF decreased gene expression involved in de novo TG and cholesterol synthesis, which may contribute to anti-steatotic effects. Moreover, MWF reduced alcohol-induced inflammatory response by inhibiting the NF-κB pathway. MWF positively reacts with the hepatic antioxidant defense system as well as protectively alters alcohol-induced intestinal microflora changes.
Paper: Defatted Tenebrio molitor Larva Fermentation Extract Modifies Steatosis, Inflammation and Intestinal Microflora in Chronic Alcohol-Fed Rats. Ra-Yeong Choi, et al. Nutrients. 2020 May;12(5):1426. PMC7284378, F5
Pathway figure: Proposed mechanisms for protective effects of MWF on chronic alcohol-induced liver injury
